vinyl carbamate
Drosophila melanogaster, Comparative Toxicogenomics Database, MeSH C017963

Vinyl carbamate results in increased mutagenesis of gene:
- v (PMID 10626233)
